PSME3 (proteasome activator subunit 3)
Homo sapiens, PhosphoSitePlus regulatory sites

Protein type: Nuclear receptor co-regulator; Protease; Proteasome complex
UniProt: P61289

Modified sites with a known effect (5):
- K6 sumoylation: __MASLLkVDQEVKL | function: protein stabilization; intracellular localization; enzymatic activity, induced | PMID 21445096
- K12 sumoylation: LKVDQEVkLKVDSFR | domain PA28_alpha | function: protein stabilization; intracellular localization; enzymatic activity, induced | PMID 21445096
- K14 sumoylation: VDQEVKLkVDSFRER | domain PA28_alpha | function: protein stabilization; intracellular localization; enzymatic activity, induced | PMID 21445096
- K195 acetylation: KLVSKIAkYPHVEDY | domain PA28_beta | function: molecular association, regulation; protein conformation; enzymatic activity, induced | process: cell cycle regulation; cell growth, induced | protein binding: PSME3 (induced) | note: PSME3 heptamerization | PMID 23612972
- S247 phosphorylation: EKIKRPRsSNAETLY | domain PA28_beta | function: molecular association, regulation | process: apoptosis, induced | protein binding: DBC-1 (induced) | note: inhibits SIRT1 to induce phosphorylation of PSME3 | PMID 25361978
